# Moclobemide (USAN/INN)
KEGG drug D02561
Also called: Aurorix (TN)

## Properties
* Formula: C13H17ClN2O2
* Exact mass: 268.0979
* Mol weight: 268.74

## Efficacy
* Antidepressant, Monoamine oxidase A (MAO-A) inhibitor

## Targets
* MAOA

## Pathways of the targets
* Glycine, serine and threonine metabolism (hsa00260)
* Arginine and proline metabolism (hsa00330)
* Histidine metabolism (hsa00340)
* Tyrosine metabolism (hsa00350)
* Phenylalanine metabolism (hsa00360)
* Tryptophan metabolism (hsa00380)
* Drug metabolism - cytochrome P450 (hsa00982)
* Serotonergic synapse (hsa04726)
* Dopaminergic synapse (hsa04728)

## Metabolism
* Enzyme: CYP2C19

## Interactions
* CYP inhibition: CYP2D6, CYP2C19

## Class
* Neuropsychiatric agent
* DG01568  MAO inhibitor
* DG01558  Monoamine oxidase A inhibitor
* Metabolizing enzyme substrate
* DG01639  CYP2C19 substrate
* Metabolizing enzyme inhibitor
* DG01933  CYP2C19 inhibitor
* DG01645  CYP2D6 inhibitor

## Classification
* Anatomical Therapeutic Chemical (ATC) classification > N NERVOUS SYSTEM > N06 PSYCHOANALEPTICS > N06A ANTIDEPRESSANTS > N06AG Monoamine oxidase A inhibitors > N06AG02 Moclobemide
* Drug groups > Neuropsychiatric agent > DG01568  MAO inhibitor > DG01558  Monoamine oxidase A inhibitor
* Drug groups > Metabolizing enzyme substrate > DG01639  CYP2C19 substrate
* Drug groups > Metabolizing enzyme inhibitor > DG01933  CYP2C19 inhibitor
* Drug groups > Metabolizing enzyme inhibitor > DG01645  CYP2D6 inhibitor
* Target-based classification of drugs > Enzymes > Oxidoreductases (EC1) > Amine oxidases > MAOA
* Drug metabolizing enzymes and transporters [br08309.html] > Drug metabolizing enzymes

## Comment
* ATC code: N06AG02

## Cross-references
* CAS: 71320-77-9
* PubChem: 17396732
* ChEBI: 83531
* LigandBox: D02561
* J-GLOBAL: J19.047K
